Ortholog: THAP domain-containing protein 2
KEGG ortholog K23204
Symbol: THAP2

[Functional classification]
* KEGG Orthology (KO) > Brite Hierarchies > Protein families: genetic information processing > Chromosome and associated proteins
* Chromosome and associated proteins > Eukaryotic type > Gene silencing > Transposable elements

[Genes in model organisms]
* Homo sapiens (human): THAP2
* Mus musculus (house mouse): Thap2
* Rattus norvegicus (rat): Thap2

[References]
* Roussigne M et al. The THAP domain: a novel protein motif with similarity to the DNA-binding domain of P element transposase. Trends Biochem Sci 28:66-9 (2003) doi:10.1016/S0968-0004(02)00013-0
